CASP1 (caspase 1, apoptosis-related cysteine peptidase (interleukin 1, beta, convertase))
Signalling relations curated in SPIKE. Organism: Homo sapiens.

Member of: Inflammasome (complex); caspases, inflammatory (family)
Upstream: TP53 activates (+) CASP1 by transcription regulation. Automated transfer [Riley 2008, PMID 18431400]
Upstream: Inflammasome activates (+) CASP1 by physical interaction [Martinon 2002, PMID 12191486]
Upstream: PYCARD activates (+) CASP1 by physical interaction [Martinon 2002, PMID 12191486]
Upstream: CARD18 inhibits (-) CASP1 by physical interaction [Druilhe 2001, PMID 11536016]
Upstream: CARD16 inhibits (-) CASP1 by physical interaction [Druilhe 2001, PMID 11536016]
Upstream: SERPINB9 inhibits (-) CASP1 by physical interaction [Annand 1999, PMID 10477277]
Upstream: CARD8 inhibits (-) CASP1 by physical interaction [Razmara 2002, PMID 11821383]
Upstream: MYC inhibits (-) CASP1 by transcription regulation. MYC putative target genes [Zeller 2006, PMID 17093053]
Upstream: STAT1 activates (+) CASP1 by transcription regulation [Kim 2007, PMID 17085014] [Cuesta 2007, PMID 17339457]
Downstream: CASP1 inhibits (-) GAPDH by proteolytic processing [Shao 2007, PMID 17959595]
Downstream: CASP1 activates (+) Inflammatory response by indirect [Scott 2007, PMID 16977333] [McIntire 2009, PMID 19156527]
Downstream: CASP1 activates (+) pyroptosis by indirect [McIntire 2009, PMID 19156527]
Downstream: CASP1 activates (+) IL37 by proteolytic processing [Kumar 2002, PMID 12096920]
Downstream: CASP1 activates (+) CASP7 by proteolytic processing [Lamkanfi 2008, PMID 18667412]
Downstream: CASP1 activates (+) IL33 by proteolytic processing [Schmitz 2005, PMID 16286016]
Downstream: CASP1 activates (+) FGF2 by physical interaction. promotes non-conventional secretion [Keller 2008, PMID 18329368]
Downstream: CASP1 activates (+) IL1A by physical interaction. promotes its unconventional secretion [Keller 2008, PMID 18329368]
Downstream: CASP1 activates (+) SREBF2 by indirect. promotes processing of SREBP-2 by the S1P and S2P proteases and nuclear localization [Gurcel 2006, PMID 16990137]
Downstream: CASP1 inhibits (-) ENO1 by proteolytic processing [Shao 2007, PMID 17959595]
Downstream: CASP1 inhibits (-) TPI1 by proteolytic processing [Shao 2007, PMID 17959595]
Downstream: CASP1 inhibits (-) ALDOA by proteolytic processing [Shao 2007, PMID 17959595]
Downstream: CASP1 activates (+) IL1B [Hotchkiss 2006, PMID 17039247]
Downstream: CASP1 activates (+) IL18 [Hotchkiss 2006, PMID 17039247]
Downstream: CASP1 inhibits (-) AR by proteolytic processing [Wellington 1998, PMID 9535906]
Interacts with: NLRC4 [PMID 11390368]; ATXN3 (IP) [PMID 16713569]; AR (IP) [PMID 16713569]; RIPK2 [PMID 9705938]